1(3)-acylglycerol

SwissLipids class SLM:000117130.
Abbreviation: MAG | MG
Synonyms: Monoacylglycerol
Parent class: Monoacylglycerol
Formula: C4H7O4R
SMILES: OCC(O)COC([*])=O
ChEBI: CHEBI:35759
Subclasses: 1-acyl-sn-glycerol; 3-acyl-sn-glycerol
Lipid structures in the class: 48